A compound

## Properties
- Formula: C20H32O5
- Exact mass: 352.2250
- Mol weight: 352.46

## Reactions
- Prostaglandin H2 <=> this compound (R02268, EC 5.3.99.5)
- this compound + H2O <=> Thromboxane B2 (R03878)

## Pathways
- Arachidonic acid metabolism (map00590)
- Metabolic pathways (map01100)
- Neuroactive ligand-receptor interaction (map04080)
- Platelet activation (map04611)
- Serotonergic synapse (map04726)
- Eicosanoids (map07034)

## Classification
- Compounds with biological roles > Lipids > Eicosanoids > Thromboxanes
- Lipids > FA  Fatty acyls > FA03 Eicosanoids > FA0303 Thromboxanes

This compound is Thromboxane A2.
KEGG compound C02198
Also called: (5Z,13E)-(15S)-9alpha,11alpha-Epoxy-15-hydroxythromboxa-5,13-dienoate; (5Z,9alpha,11alpha,13E,15S)-9,11-Epoxy-15-hydroxythromboxa-5,13-dien-1-oic acid; TXA2

## Cross-references
- CAS: 57576-52-0
- PubChem: 5266
- ChEBI: 15627
- LIPIDMAPS: LMFA03030001
- NIKKAJI: J40.890E
